4-phenylenediamine
Canis lupus familiaris, Comparative Toxicogenomics Database, MeSH C029728

4-phenylenediamine results in increased activity of protein:
- CASP8, CASP9 (PMID 20156547)

Interactions in context:
- benzyloxycarbonyl-isoleucyl-glutamyl-threonyl-aspartic acid fluoromethyl ketone inhibits the reaction [4-phenylenediamine results in increased activity of CASP8 protein] (PMID 20156547)
- benzyloxycarbonyl-leucyl-glutamyl-histidyl-aspartic acid fluoromethyl ketone inhibits the reaction [4-phenylenediamine results in increased activity of CASP9 protein] (PMID 20156547)
